ceritinib
organism not stated, Comparative Toxicogenomics Database, MeSH C586847

Ceritinib results in decreased activity of protein:
- ALK, ROS1 (PMID 29458018)
